Equation: (1S,2R)-3-methylcyclohexa-3,5-diene-1,2-diol + NAD(+) = 3-methylcatechol + NADH + H(+)
Left side:
- (1S,2R)-3-methylcyclohexa-3,5-diene-1,2-diol: CHEBI:15565; formula C7H10O2, charge 0; SMILES CC1=CC=C[C@H](O)[C@@H]1O
- NAD(+) [NAD(1−)]: CHEBI:57540; formula C21H26N7O14P2, charge -1; SMILES NC(=O)c1ccc[n+]([C@@H]2O[C@H](COP(=O)([O-])OP(=O)([O-])OC[C@H]3O[C@@H](n4cnc5c(N)ncnc54)[C@H](O)[C@@H]3O)[C@@H](O)[C@H]2O)c1
Right side:
- 3-methylcatechol: CHEBI:18404; formula C7H8O2, charge 0; SMILES Cc1cccc(O)c1O
- NADH [NADH(2−)]: CHEBI:57945; formula C21H27N7O14P2, charge -2; SMILES NC(=O)C1=CN([C@@H]2O[C@H](COP(=O)([O-])OP(=O)([O-])OC[C@H]3O[C@@H](n4cnc5c(N)ncnc54)[C@H](O)[C@@H]3O)[C@@H](O)[C@H]2O)C=CC1
- H(+) [hydron]: CHEBI:15378; formula H, charge 1; SMILES [H+]
Reaction SMILES (left to right): CC1=CC=C[C@H](O)[C@@H]1O.NC(=O)C1=CC=C[N+]([C@@H]2O[C@H](COP(=O)([O-])OP(=O)([O-])OC[C@H]3O[C@@H](N4C=NC5=C4N=CN=C5N)[C@H](O)[C@@H]3O)[C@@H](O)[C@H]2O)=C1>>CC1=C(O)C(O)=CC=C1.NC(=O)C1=CN([C@@H]2O[C@H](COP(=O)([O-])OP(=O)([O-])OC[C@H]3O[C@@H](N4C=NC5=C4N=CN=C5N)[C@H](O)[C@@H]3O)[C@@H](O)[C@H]2O)C=CC1.[H+]
Status: approved, chemically balanced.

Enzymes curated in Swiss-Prot (1 proteins, 1 organisms):
- Pseudomonas putida (strain ATCC 700007 / DSM 6899 / JCM 31910 / BCRC 17059 / LMG 24140 / F1): todD (P13859)

Literature: PMID:4362337

Enzyme classification: EC 1.3.1.19, cis-1,2-dihydrobenzene-1,2-diol dehydrogenase
Cross-references: MetaCyc TOLUENE-DIOL-DEHYDROGENASE-RXN; KEGG R04088
Rhea entry RHEA:25193.
